Pathway figure: Transcriptional regulation of biosynthetic pathways by metabolic intermediates
Paper: Regulation of Amino Acid, Nucleotide, and Phosphate Metabolism in Saccharomyces cerevisiae. Per O. Ljungdahl, et al. Genetics. 2012 Mar;190(3):885-929. PMC3296254, F8
Automatic matches of the figure's words to Homo sapiens gene names (unchecked): PTPN5, TCF23, ACKR4

Caption: Transcriptional regulation of biosynthetic pathways by metabolic intermediates. The expression of genes encoding catalytic components in the lysine (green), leucine (red), pyrimidine (blue), and purine (black) is controlled by pathway-specific transcription factors that induce transcription upon binding a metabolic intermediate of the pathway. In these pathways, feedback inhibition by the end product of the first and committing step of the pathway provides the means to decrease the production of the inducer and cause the apparent repression of the pathway. This dual-sensing mechanism permits fine-tuning of biosynthetic pathways by integrating both the final end-product concentration, whether synthesized or transported into cells via salvage mechanisms, and the flux in the pathway (as sensed via the concentration of strategic metabolic intermediates).
